Relations between molecules in a Homo sapiens pathway from PANTHER.
These relations were computed from reaction records, so a cited paper may support only one of the underlying steps.

JAK1 changes the state of JAK2 [PMID 9111318, 15143187, 15530433, 17878297, 20304997, 22962576].
JAK2 changes the state of JAK1 [PMID 8124718, 8624803, 8631301, 11714803, 14525967, 23124025].
Each of MAPK1, MAPK10, MAPK8 changes the state of IFNG, IFNGR1, IFNGR2, JAK1, JAK2; STAT1 [PMID 9153303].
Each of MAPK11, MAPK12, MAPK13, MAPK14, MAPK9 changes the state of IFNG, IFNGR1, IFNGR2, JAK1, JAK2.
MAPK15 changes the state of IFNG, IFNGR1, IFNGR2, JAK1, JAK2, STAT1.
MAPK3 changes the state of IFNG, IFNGR1, IFNGR2, JAK1, JAK2; STAT1 [PMID 7543024, 9153303, 10542198, 10645003, 10748192, 10792030 and 92 more].
PTPN6 changes the state of JAK1 [PMID 8232552, 8631301, 8943354, 10982844, 14525967, 14607831 and 4 more]; JAK2 [PMID 7889566, 8343951, 8631301, 8943354, 9111009, 14525967 and 3 more].
SOCS3 changes the state of JAK1 [PMID 1545122, 1618313, 1631559, 1940342, 2047859, 2106566 and 34 more]; JAK2 [PMID 7510216, 7512451, 7521688, 8140422, 8548812, 8626374 and 9 more].
Each of SOCS4, SOCS5, SOCS6, SOCS7 changes the state of JAK2.
CISH controls phosphorylation of JAK1 [PMID 1545122, 1618313, 1631559, 1940342, 2047859, 2106566 and 18 more]; JAK2.
JAK1 controls phosphorylation of JAK2.
JAK2 controls phosphorylation of JAK1.
Each of MAPK1, MAPK10, MAPK11, MAPK12, MAPK13, MAPK8, MAPK9 controls phosphorylation of STAT1 [PMID 9153303].
MAPK14 controls phosphorylation of STAT1 [PMID 7543024, 9153303, 10201984, 10542198, 10645003, 10748192 and 93 more].
Each of MAPK15, PIAS4 controls phosphorylation of STAT1.
MAPK3 controls phosphorylation of STAT1 [PMID 7543024, 9153303, 10542198, 10645003, 10748192, 10792030 and 92 more].
PTPN6 controls phosphorylation of JAK1 [PMID 8631301, 8943354, 14525967, 14607831, 18508557]; JAK2 [PMID 7889566, 8343951, 8943354, 14607831, 15705783]; STAT1 [PMID 8232552, 10982844, 16214811, 32953130].
Each of SOCS2, SOCS4, SOCS6, SOCS7 controls phosphorylation of JAK1, JAK2.
SOCS3 controls phosphorylation of JAK1 [PMID 1545122, 1618313, 1631559, 1940342, 2047859, 2106566 and 23 more]; JAK2 [PMID 8548812, 10514492].
SOCS5 controls phosphorylation of JAK1 [PMID 1948049, 7822337, 7973658, 8134361, 8458387, 8624802 and 6 more]; JAK2.
Found in complexes with one another: IFNG, IFNGR1, IFNGR2, JAK1, JAK2, STAT1 [PMID 10857556, 12039028, 12040185, 12773095, 14564341, 15541651 and 2 more].

Genes (25): CISH, IFNG, IFNGR1, IFNGR2, JAK1, JAK2, MAPK1, MAPK10, MAPK11, MAPK12, MAPK13, MAPK14, MAPK15, MAPK3, MAPK8, MAPK9, PIAS4, PTPN6, SOCS2, SOCS3, SOCS4, SOCS5, SOCS6, SOCS7, STAT1

Pathway: Interferon-gamma signaling pathway